Ligand: Siglec1
Organism: Mus musculus
Protein name: Sialoadhesin

Receptors in cell-cell communication lists:
- Spn (Leukosialin): listed by Baccin 2020, CellChatDB v2, ConnectomeDB2025; SN signalling; cell-cell contact; KEGG: mmu04514; membrane ligand; curators' verdict: correct; PMID 11238599